OptFlux repository model iLC915: Riboflavin metabolism
Organism: Komagataella phaffii GS115
10 reactions and 9 genes.

reaction | equation | compartment | EC | gene rule | PMID
r33: 5-amino-6-(5-phosphoribitylamino)uracil:NADP+ 1'-oxidoreductase | 5-Amino-6-(5'-phosphoribitylamino)uracil_C9H17N4O9P + NADP+_C21H29N7O17P3 => 5-Amino-6-(5'-phosphoribosylamino)uracil_C9H15N4O9P + NADPH_C21H30N7O17P3 + H+_H | cytoplasm | - | PAS_chr3_0156 | -
r884: D-ribulose 5-phosphate formate-lyase (L-3,4-dihydroxybutan-2-one | D-Ribulose 5-phosphate_C5H11O8P => Formate_CH2O2 + 3,4-Dihydroxy-2-butanone 4-phosphate_C4H9O6P | cytoplasm | - | PAS_chr3_0167 | -
r488: 6,7-dimethyl-8-(1-D-ribityl)lumazine:6,7-dimethyl-8-(1-D-ribityl)lumazine 2,3-butanediyltransferase | 5-Amino-6-(1-D-ribitylamino)uracil_C9H16N4O6 + 3,4-Dihydroxy-2-butanone 4-phosphate_C4H9O6P => 2 H2O_H2O + Orthophosphate_H3PO4 + 6,7-Dimethyl-8-(1-D-ribityl)lumazine_C13H18N4O6 | cytoplasm | - | PAS_chr4_0081 or PAS_chr3_1037 | -
r515: 6,7-Dimethyl-8-(1-D-ribityl)lumazine:6,7-dimethyl-8-(1-D-ribityl)lumazine 2,3-butanediyltransferase | 2 6,7-Dimethyl-8-(1-D-ribityl)lumazine_C13H18N4O6 => Riboflavin_C17H20N4O6 + 5-Amino-6-(1-D-ribitylamino)uracil_C9H16N4O6 | cytoplasm | - | PAS_chr4_0081 | -
r569: ATP:riboflavin 5'-phosphotransferase | Riboflavin_C17H20N4O6 + ATP_C10H16N5O13P3 => FMN_C17H21N4O9P + ADP_C10H15N5O10P2 | cytoplasm | - | PAS_chr4_0996 | -
r634: ATP:FMN adenylyltransferase | FMN_C17H21N4O9P + ATP_C10H16N5O13P3 => Diphosphate_P2H4O7 + FAD_C27H33N9O15P2 | cytoplasm | - | PAS_chr1-3_0240 | -
r840: FAD nucleotidohydrolase | H2O_H2O + FAD_C27H33N9O15P2 => FMN_C17H21N4O9P + AMP_C10H14N5O7P | cytoplasm | - | - | -
r701: Hydrolases | H2O_H2O + 5-Amino-6-(5'-phosphoribitylamino)uracil_C9H17N4O9P => Orthophosphate_H3PO4 + 5-Amino-6-(1-D-ribitylamino)uracil_C9H16N4O6 | cytoplasm | - | PAS_chr4_0137 | -
r812: 2,5-Diamino-6-hydroxy-4-(5-phosphoribosylamino)-pyrimidine | H2O_H2O + 2,5-Diamino-6-(5'-phosphoribosylamino)-4-pyrimidineone_C9H16N5O8P => NH3_NH3 + 5-Amino-6-(5'-phosphoribosylamino)uracil_C9H15N4O9P | cytoplasm | - | PAS_chr1-3_0239 | -
r811: GTP 7,8-8,9-dihydrolase (diphosphate-forming) | 3 H2O_H2O + GTP_C10H16N5O14P3 => Formate_CH2O2 + Diphosphate_P2H4O7 + 2,5-Diamino-6-(5'-phosphoribosylamino)-4-pyrimidineone_C9H16N5O8P | cytoplasm | - | PAS_chr2-1_0736 | -